Possible Homo sapiens genes, matched automatically to the figure's text: RAB5A, MT-TA, CD81, CD63

Caption: Biogenesis and molecular composition of tEVs. Tumor cells generate EVs through endocytic and plasma membrane–derived pathways. Early endosomes formed by endocytosis mature into multivesicular bodies (MVBs), where intraluminal vesicles (ILVs) arise via endosomal sorting complex required for transport (ESCRT)-dependent or neutral sphingomyelinase 2 (nSMase2)–mediated membrane invagination. MVBs either fuse with the plasma membrane to release exosomes or undergo lysosomal/autophagosomal degradation, a process regulated by Rab GTPases. In parallel, microvesicles bud directly from the plasma membrane. Once secreted, tEVs interact with recipient cells through endocytosis, membrane fusion, or receptor–ligand binding. Their cargoes include diverse nucleic acids, proteins, and lipids that mediate intercellular communication
Paper: Mechanisms of tumor-derived extracellular vesicle-mediated immunometabolic reprogramming and immunotherapeutic resistance. Hongyue Zeng, et al. Mol Cancer. 2026;25(NA). PMC12980980, F1
Pathway figure: Biogenesis and molecular composition of tEVs
